Automatic matches of the figure's words to Homo sapiens gene names (unchecked): RHOA, SRC, GRB2

Caption: On the left, fibronectin promotes ET-1 production by activating Src, which, in turn, activates a Shc/Grb2/Sos complex by direct phosphorylation of Shc; phosphorylated Shc then activates the ERK signaling pathway, which leads to increased preproendothelin-1 expression. Increased endogenous ET-1 activity contributes to enhanced contraction and smooth muscle α actin expression in activated stellate cells. The proposed pathway to cellular contraction is based on previous literature in smooth muscle cells . Abbreviations: PKC = protein kinase C, MLC = myosin light chain, MLCK = myosin light chain kinase.
Paper: Fibronectin Stimulates Endothelin-1 Synthesis in Rat Hepatic Myofibroblasts via a Src/ERK Regulated Signaling Pathway. Shuxin Zhan, et al. Gastroenterology. ;136(7):2345-55.e1-4. PMC4122293, F8
Pathway figure: Fibronectin Stimulates Endothelin-1 Synthesis in Rat Hepatic Myofibroblasts via a Src/ERK Regulated Signaling Pathway
